Source: MetaCyc pathway diagram

Processes:
1. GMP + H2O => phosphate + guanosine
   catalysed by: YrfG; 5'-nucleotidase (needs or is activated by Mg2+, Cu2+) (inhibited by adenosine, Pb2+, cyclic-AMP, Cd2+, phosphate, cyclic-GMP); cN-II
2. H+ + H2O + guanosine => xanthosine + ammonium
   catalysed by: guanosine deaminase (inhibited by p-chloromercuribenzoate, Cu2+, Cd2+, Zn2+, Pb2+)
3. xanthosine + H2O => D-ribofuranose + xanthine
   catalysed by: RihC; purine nucleosidase; ribonucleoside hydrolase
4. guanosine + H2O => guanine + D-ribofuranose
   catalysed by: purine nucleosidase; guanosine deaminase
5. H+ + H2O + guanine => ammonium + xanthine
   catalysed by: GuaD (needs or is activated by Zn2+) (inhibited by o-phenanthroline); guanine deaminase; guanine deaminase (needs or is activated by Zn2+ [cytoplasm], Mn2+ [cytoplasm]) (inhibited by p-hydroxymercuribenzoate [cytoplasm], 5-amino-4-imidazolecarboxyamide [cytoplasm]); guanine deaminase (inhibited by Zn2+); guanine deaminase (inhibited by allopurinol, lumazine, fluoride, p-chloromercuribenzoate, adenine, guanosine, adenosine)
6. H2O + NAD+ + xanthine <=> NADH + urate + H+
   catalysed by: XD; At4G34890 (inhibited by allopurinol, potassium cyanide, p-hydroxymercuribenzoate); xanthine dehydrogenase (xanthine dehydrogenase α subunit, xanthine dehydrogenase γ subunit, xanthine dehydrogenase β subunit) (needs or is activated by an iron-sulfur cluster, FAD, Se0, MoO2-molybdopterin cofactor) (inhibited by hydrogen cyanide); xanthine oxidoreductase; xanthine dehydrogenase; xanthine oxidase; putative xanthine dehydrogenase (XdhB, XdhC, XdhA); XDH

Pathway name: superpathway of guanosine nucleotides degradation (plants)

Identifier: PWY-6595
